enniatins
Mus musculus, Comparative Toxicogenomics Database, MeSH C100264

Enniatins results in increased expression of mRNA:
- Cat, Gpx1, Sod1, Sod2 (PMID 30259633)

Enniatins results in decreased expression of mRNA:
- Cxcl1, CXCL8, Il1b (PMID 30259633)

Effects on cell and tissue processes:
- enniatins results in decreased blastocyst formation, in Blastocyst (PMID 30259633)
- enniatins results in decreased blastocyst growth, in Blastocyst (PMID 30259633)
- enniatins results in decreased cell population proliferation, in BALB 3T3 Cells (PMID 27163883)
- enniatins results in decreased embryo implantation, in Uterus (PMID 30259633)
- enniatins results in decreased inner cell mass cell proliferation, in Blastocyst Inner Cell Mass (PMID 30259633)
- Acetylcysteine inhibits the reaction [enniatins results in increased positive regulation of apoptotic DNA fragmentation], in Blastocyst (PMID 30259633)
- benzoylcarbonyl-aspartyl-glutamyl-valyl-aspartyl-fluoromethyl ketone inhibits the reaction [enniatins results in increased positive regulation of apoptotic DNA fragmentation], in Blastocyst (PMID 30259633)
- benzyloxycarbonyl-isoleucyl-glutamyl-threonyl-aspartic acid fluoromethyl ketone inhibits the reaction [enniatins results in increased positive regulation of apoptotic DNA fragmentation], in Blastocyst (PMID 30259633)
- benzyloxycarbonyl-leucyl-glutamyl-histidyl-aspartic acid fluoromethyl ketone inhibits the reaction [enniatins results in increased positive regulation of apoptotic DNA fragmentation], in Blastocyst (PMID 30259633)
- enniatins results in increased positive regulation of apoptotic DNA fragmentation, in Blastocyst (PMID 30259633)
- Acetylcysteine inhibits the reaction [enniatins results in increased positive regulation of reactive oxygen species biosynthetic process], in Blastocyst (PMID 30259633)
- Acetylcysteine inhibits the reaction [enniatins results in increased positive regulation of reactive oxygen species biosynthetic process], in Fetus, Liver (PMID 30259633)
- enniatins results in increased positive regulation of reactive oxygen species biosynthetic process, in Fetus, Liver (PMID 30259633)
- enniatins results in increased positive regulation of reactive oxygen species biosynthetic process, in Blastocyst (PMID 30259633)
